Ortholog: acylglycerol lipase
KEGG ortholog K28801
Symbol: MGL2
EC: 3.1.1.23

[Reactions catalysed]
1-Acylglycerol + H2O <=> Glycerol + Fatty acid (R01351)

[Pathways]
Glycerolipid metabolism (map00561)
Metabolic pathways (map01100)
Biosynthesis of secondary metabolites (map01110)

[Modules]
Acylglycerol degradation (M00098)
